Class: enzyme

Ligands:
- 3-bromo-7NI (inhibitor, inhibition, selective; pIC50 6.1-6.5; human; PMID 7544863)
- 7NI (inhibitor, inhibition, selective; pIC50 5.3; human; PMID 7693279)
- GW274150 (inhibitor, inhibition; pIC50 4.7; human; PMID 15163211)
- L-NNA (inhibitor, inhibition; pKi 7.8; human; PMID 9667974)
- Nωpropyl-L-arginine (inhibitor, inhibition; pKi 7.2; rat; PMID 9397167)
- NANT (inhibitor, inhibition)
- compound 14j [PMID: 27050842] (inhibitor, inhibition, selective; pKi 7.9; human; PMID 27050842)
- compound 14j [PMID: 27050842] (inhibitor, inhibition, selective; pKi 7.8; rat; PMID 27050842)
- tilarginine (inhibitor, inhibition; pKi 6.1; human)
- ZZL-7 (binding; human; PMID 36302033)

Rank order of potency: L-arginine (Human)

Target: Neuronal NOS
Family: Nitric oxide synthases
Genes: human NOS1; mouse Nos1; rat Nos1